arvelexin
Mus musculus, Comparative Toxicogenomics Database, MeSH C500823

Arvelexin analog results in decreased stability of mRNA:
- Ptges (PMID 25451575)

Interactions in context:
- arvelexin analog inhibits the reaction [Lipopolysaccharides results in increased expression of IL6 mRNA] (PMID 25451575)
- arvelexin analog inhibits the reaction [Lipopolysaccharides results in increased secretion of IL6 protein] (PMID 25451575)
- arvelexin analog inhibits the reaction [Lipopolysaccharides results in increased expression of NOS2 mRNA] (PMID 25451575)
- arvelexin analog inhibits the reaction [Lipopolysaccharides results in increased expression of NOS2 protein] (PMID 25451575)
- arvelexin analog inhibits the reaction [Lipopolysaccharides results in increased expression of PTGES mRNA] (PMID 25451575)
- arvelexin analog inhibits the reaction [Lipopolysaccharides results in increased expression of PTGES protein] (PMID 25451575)
- arvelexin analog inhibits the reaction [Lipopolysaccharides affects the localization of RELA protein] (PMID 25451575)
- arvelexin analog inhibits the reaction [Lipopolysaccharides results in increased expression of TNF mRNA] (PMID 25451575)
- arvelexin analog inhibits the reaction [Lipopolysaccharides results in increased secretion of TNF protein] (PMID 25451575)

Effects on cell and tissue processes:
- arvelexin analog inhibits the reaction [Lipopolysaccharides results in increased positive regulation of NIK/NF-kappaB signaling], in Blood, Macrophages, Cell Line (PMID 25451575)
- arvelexin analog inhibits the reaction [Lipopolysaccharides results in increased positive regulation of protein kinase B signaling], in Blood, Macrophages, Cell Line (PMID 25451575)
